# CD34 signalling
Organism: Homo sapiens
Source: CellChatDB v2

Ligand -> receptor pairs (+ joins subunits):
- CD34 -> SELP (cell-cell contact; PMID 18606703)

Ligand-side genes: CD34 (Hematopoietic progenitor cell antigen CD34)
Receptor genes: SELP (P-selectin)